PLD–PA impact on hormone signalling pathways in plant defence
Phospholipase D and phosphatidic acid in plant defence response: from protein–protein and lipid–protein interactions to hormone signalling. Jian Zhao. J Exp Bot. 2015 Apr;66(7):1721-1736. PMC4669553, F2

Schematic of the PLD–PA impact on hormone signalling pathways in plant defence. Pathogen-associated molecular patterns (PAMPs) from virulent pathogens are recognized by pattern recognition receptors (PRRs), which are usually plasma membrane-localized receptor kinases such as FLS2/BRI1, to initiate plant defence responses. FLS2/BRI1 form complex with receptor kinases such as BAK1 and BIK1 to transduce the PAMP signals to downstream signalling components such as transcription factor BZR1 and actin cytoskeleton dynamics. PLDζ-derived PA binds to PP2A or BZR1 to regulate FLS2/BRI1–BAK1–BIK1 complex activity by dephosphorylation of the proteins. PLDζ–PA regulates both brassinosteroid (BR) hormone and PAMP signal perception and downstream BR signalling or plant immunity through the PA target BZR1. Pathogens also secret different effectors into the plant cell, where they are recognized by nucleotide-binding leucine-rich repeat resistance (R) proteins, to modify plant defence responses. Upon infection, PLDs (PLDα, -β, -γ, -δ, or -ζ) may be activated and translocated to the different membranes in different subcellular compartments to generate PA species with various acyl chains, which may impact on salicylic acid (SA), jasmonic acid (JA), abscisic acid (ABA), auxin, BR, and gibberellin (GA) signalling. PLDα1–PA regulates ABI1 activity to affect ABA signalling; PLDα1-PA may bind and activate NADPH oxidase or MPK6 to produce reactive oxygen species (ROS), and impact on JA and SA signalling. PLD-derived PA binds to endoplasmic reticulum (ER)-localized ethylene (ET) receptor CTR1 to regulate ET signalling. PLDδ–PA interacts with cytosolic glyceraldehyde-3-phosphate dehydrogenases (GAPCs) to regulate ROS and to affect lipid metabolism and hormone signalling. PLDα–PA in the tonoplast interacts with SPHK and promotes the phytosphingosine-1-phosphate (phyto-1P)-mediated ABA signalling pathway and activates Ca2+ ion channel activity. PA in the chloroplast may be generated by PLDβ to affect JA and SA biosynthesis. PA participates in the synthesis of plastidic galactolipids, which can be modified by FAD6, FAD7, and FAD8 and then hydrolysed by phospholipase A (PLA) to generate C18:1. C18:2, and C18:3 to initiate JA- or SA-dependent or independent signalling for plant defence. Lysophospholipid (lysoPC) may activate the vacuolar Na+/H+ antiporter to induce cytoplasmic alkalinization and to activate defence responses. The interactions of PLA→lysophospholipids→PLD→PA→PLA may form a regulatory cycle regulating JA/oxylipin signalling and other plant defence responses. PLD–PA signalling complexes thus modify plant hormone signalling and plant defence responses. These plant hormones regulate both plant growth and development and plant immunity in defence against pathogens.

Automatic matches of the figure's words to Homo sapiens gene names (unchecked): ABI1, BAK1
